The total signaling pathway
Estrogen receptor α-NOTCH1 axis enhances basal stem-like cells and epithelial-mesenchymal transition phenotypes in prostate cancer. Yongmei Shen, et al. Cell Commun Signal. 2019;17:50. PMC6533681, F6

The total signaling pathway. ERα-induced estrogen effects promoted the expression of NOTCH1 by binding NOTCH1 promoter at − 1364 and − 1188 bp, EZH2 was recruited by ERα and acts as a cofactor to assist ERα-induced estrogen effects in regulating NOTCH1 in PCa. The ERα-induced estrogen effects may promote CD49fHi EMT-PCBSLCs metastasis to other organs

Candidate Homo sapiens genes, from OCR of the figure and alias matching: ESR1, ERAL1, ITGA6, EZH2, NOTCH1
